A KEGG ortholog group

Diseases
* PEHO-like syndrome (H02338)

Functional classification
* KEGG Orthology (KO) > Brite Hierarchies > Protein families: signaling and cellular processes > Cilium and associated proteins
* Cilium and associated proteins > Primary cilia and associated proteins > Other primary cilia associated proteins

The ortholog described above: girdin
KEGG ortholog K25392
Symbol: CCDC88A

Genes in model organisms
* Homo sapiens (human): CCDC88A
* Mus musculus (house mouse): Ccdc88a
* Drosophila melanogaster (fruit fly): Girdin
* Rattus norvegicus (rat): Ccdc88a
* Danio rerio (zebrafish): ccdc88ab

References
* Enomoto A et al. Akt/PKB regulates actin organization and cell motility via Girdin/APE. Dev Cell 9:389-402 (2005) doi:10.1016/j.devcel.2005.08.001
